MNXR171802: reaction in the MetaNetX namespace

Reaction: ATP + ADP = AMP + adenosine 3'-diphosphate,5'-diphosphate
Mass and charge balanced.

The same reaction in each source database:
- Rhea 62332: ADP + ATP = adenosine 3'-diphosphate,5'-diphosphate + AMP
